Pathway: L-arginine degradation via AST pathway
Organism: Pseudomonas syringae pv. tomato (strain ATCC BAA-871 / DC3000)

Class: Amino-acid degradation

Sub-pathway: L-glutamate and succinate from L-arginine
Step 2 of 5: N-succinylarginine dihydrolase, gene astB (PSPTO_1836), UniProt Q885J6, EC 3.5.3.23
  N(2)-succinyl-L-arginine + 2 H2O + 2 H(+) = N(2)-succinyl-L-ornithine + 2 NH4(+) + CO2 [RHEA:19533]
  Evidence for the pathway: by sequence model
Step 4 of 5: N-succinylglutamate 5-semialdehyde dehydrogenase, gene astD (PSPTO_1835), UniProt Q885J7, EC 1.2.1.71
  N-succinyl-L-glutamate 5-semialdehyde + NAD(+) + H2O = N-succinyl-L-glutamate + NADH + 2 H(+) [RHEA:10812]
  Evidence for the pathway: by sequence model
Step 5 of 5: Succinylglutamate desuccinylase, gene astE (PSPTO_1838), UniProt Q885J4, EC 3.5.1.96
  N-succinyl-L-glutamate + H2O = L-glutamate + succinate [RHEA:15169]
  Cofactors: Zn(2+)
  Evidence for the pathway: by sequence model
